MNXR155443: CysO-dependent L-cystein biosynthesis CysM

Reaction: CysO-Cysteine (MNXM1092744) + phosphate (MNXM9) = CysO-SH (MNXM1092745) + O-phospho-L-serine (MNXM1094062)
Not balanced or not checked.
Compounds:
- CysO-Cysteine (MNXM1092744; biggM:cysOcys__L)
- phosphate (MNXM9; chebi:43474), HO4P, charge -2, SMILES [H]OP(=O)([O-])[O-]
- CysO-SH (MNXM1092745; biggM:cysOsh)
- O-phospho-L-serine (MNXM1094062; chebi:57524), C3H6NO6P, charge -2, SMILES [NH3+][C@@H](COP(=O)([O-])[O-])C(=O)[O-]

The same reaction in each source database:
- BiGG CYSM_I (CysO-dependent L-cystein biosynthesis CysM): Phosphate + CysO-Cysteine = O-Phospho-L-serine + CysO-SH
